Isopentenyl diphosphate biosynthesis via DXP pathway in Campylobacter lari (strain RM2100 / D67 / ATCC BAA-1060)

Class: Isoprenoid biosynthesis

Sub-pathway: isopentenyl diphosphate from 1-deoxy-D-xylulose 5-phosphate
Step 1 of 6: 1-deoxy-D-xylulose 5-phosphate reductoisomerase, gene dxr (Cla_1535), UniProt B9KE50, EC 1.1.1.267
  1-deoxy-D-xylulose 5-phosphate + NADPH + H(+) => 2-C-methyl-D-erythritol 4-phosphate + NADP(+) [RHEA:13717]
  Cofactors: Mg(2+), Mn(2+)
  Evidence for the pathway: by sequence model
Step 2 of 6: Bifunctional enzyme IspD/IspF, gene ispDF (Cla_0245), UniProt B9KEX3, EC 2.7.7.60, 4.6.1.12
  2-C-methyl-D-erythritol 4-phosphate + CTP + H(+) = 4-CDP-2-C-methyl-D-erythritol + diphosphate [RHEA:13429]
  4-CDP-2-C-methyl-D-erythritol 2-phosphate = 2-C-methyl-D-erythritol 2,4-cyclic diphosphate + CMP [RHEA:23864]
  Cofactors: a divalent metal cation
  Function: Bifunctional enzyme that catalyzes the formation of 4-diphosphocytidyl-2-C-methyl-D-erythritol from CTP and 2-C-methyl-D-erythritol 4-phosphate (MEP) (IspD), and catalyzes the conversion of 4-diphosphocytidyl-2-C-methyl-D-erythritol 2-phosphate (CDP-ME2P) to 2-C-methyl-D-erythritol 2,4-cyclodiphosphate (ME-CPP) with a corresponding release of cytidine 5-monophosphate (CMP) (IspF).
  Evidence for the pathway: by sequence model
Step 4 of 6: Bifunctional enzyme IspD/IspF, gene ispDF (Cla_0245), UniProt B9KEX3, EC 2.7.7.60, 4.6.1.12
  2-C-methyl-D-erythritol 4-phosphate + CTP + H(+) = 4-CDP-2-C-methyl-D-erythritol + diphosphate [RHEA:13429]
  4-CDP-2-C-methyl-D-erythritol 2-phosphate = 2-C-methyl-D-erythritol 2,4-cyclic diphosphate + CMP [RHEA:23864]
  Cofactors: a divalent metal cation
  Function: Bifunctional enzyme that catalyzes the formation of 4-diphosphocytidyl-2-C-methyl-D-erythritol from CTP and 2-C-methyl-D-erythritol 4-phosphate (MEP) (IspD), and catalyzes the conversion of 4-diphosphocytidyl-2-C-methyl-D-erythritol 2-phosphate (CDP-ME2P) to 2-C-methyl-D-erythritol 2,4-cyclodiphosphate (ME-CPP) with a corresponding release of cytidine 5-monophosphate (CMP) (IspF).
  Evidence for the pathway: by sequence model
Step 5 of 6: 4-hydroxy-3-methylbut-2-en-1-yl diphosphate synthase (flavodoxin), gene ispG (Cla_1181), UniProt B9KD64, EC 1.17.7.3
  (2E)-4-hydroxy-3-methylbut-2-enyl diphosphate + oxidized [flavodoxin] + H2O + 2 H(+) = 2-C-methyl-D-erythritol 2,4-cyclic diphosphate + reduced [flavodoxin] [RHEA:43604]
  Cofactors: [4Fe-4S] cluster
  Evidence for the pathway: by sequence model
Step 6 of 6: 4-hydroxy-3-methylbut-2-enyl diphosphate reductase, gene ispH (Cla_1191), UniProt B9KD74, EC 1.17.7.4
  isopentenyl diphosphate + 2 oxidized [2Fe-2S]-[ferredoxin] + H2O = (2E)-4-hydroxy-3-methylbut-2-enyl diphosphate + 2 reduced [2Fe-2S]-[ferredoxin] + 2 H(+) [RHEA:24488]
  dimethylallyl diphosphate + 2 oxidized [2Fe-2S]-[ferredoxin] + H2O = (2E)-4-hydroxy-3-methylbut-2-enyl diphosphate + 2 reduced [2Fe-2S]-[ferredoxin] + 2 H(+) [RHEA:24825]
  Cofactors: [4Fe-4S] cluster
  Evidence for the pathway: by sequence model
